MNXR172284: adenylyl-sulfate reductase

Reaction: adenosine 5'-phosphosulfate + ferrocyanide = sulfite + AMP + ferricyanide
Not balanced or not checked.
Compounds:
- adenosine 5'-phosphosulfate (MNXM1103086; chebi:58243), C10H12N5O10PS, charge -2, SMILES NC1=NC=NC2=C1N=CN2[C@@H]1O[C@H](COP(=O)([O-])OS(=O)(=O)[O-])[C@@H](O)[C@H]1O
- ferrocyanide (MNXM729733; chebi:5032), C6FeN6, charge -4, SMILES N#C[Fe-4](C#N)(C#N)(C#N)(C#N)C#N
- sulfite (MNXM726339; chebi:17359), O3S, charge -2, SMILES O=S([O-])[O-]
- AMP (MNXM728294; chebi:456215), C10H12N5O7P, charge -2, SMILES NC1=NC=NC2=C1N=CN2[C@@H]1O[C@H](COP(=O)([O-])[O-])[C@@H](O)[C@H]1O
- ferricyanide (MNXM729731; chebi:5020), C6FeN6, charge -3, SMILES N#C[Fe-3](C#N)(C#N)(C#N)(C#N)C#N
EC numbers: 1.8.99.2 (adenylyl-sulfate reductase)

The same reaction in each source database:
- SABIO-RK 14412: AMP + Hexacyanoferrate(III) + Sulfite = Hexacyanoferrate(II) + Adenylyl sulfate
